Curated model of A. baumannii AYE (BioModels MODEL2406250007): Glycine, serine and threonine metabolism
Organism: Acinetobacter baumannii AYE
16 reactions and 31 genes.

- L-Aspartate + ATP -> 4-Phospho-L-aspartate + ADP in the cytosol. Aspartate kinase (EC 2.7.2.4), encoded by ABAYE_RS13010.
- 4-Phospho-L-aspartate + H+ + Nicotinamide adenine dinucleotide phosphate - reduced -> L-Aspartate 4-semialdehyde + Nicotinamide adenine dinucleotide phosphate + Phosphate in the cytosol. Aspartate-semialdehyde dehydrogenase (EC 1.2.1.11), encoded by ABAYE_RS16640.
- ATP + L-Homoserine -> ADP + H+ + O-Phospho-L-homoserine in the cytosol. Homoserine kinase (EC 2.7.1.39), encoded by ABAYE_RS01740.
- H2O + O-Phospho-L-homoserine -> Phosphate + L-Threonine in the cytosol. Threonine synthase (EC 4.2.3.1), encoded by ABAYE_RS17570.
- ATP + L-Threonine + TRNA(Thr) -> AMP + Diphosphate + L-Threonyl-tRNA(Thr) in the cytosol. Threonyl-tRNA synthetase (EC 6.1.1.3), encoded by ABAYE_RS15805.
- 3-Phospho-D-glycerate + Nicotinamide adenine dinucleotide -> 3-Phosphohydroxypyruvate + H+ + Nicotinamide adenine dinucleotide - reduced in the cytosol. Phosphoglycerate dehydrogenase (EC 1.1.1.95), encoded by ABAYE_RS02190.
- 3-Phosphohydroxypyruvate + L-Glutamate -> 2-Oxoglutarate + O-Phospho-L-serine in the cytosol. Phosphoserine transaminase (EC 2.6.1.52), encoded by ABAYE_RS04905.
- L-2,4-Diaminobutanoate + 2-Oxoglutarate + 2 H+ -> L-Aspartate 4-semialdehyde + L-Glutamate in the cytosol. DABAAT (EC 2.6.1.76), encoded by ABAYE_RS05585.
- ATP + L-Serine + TRNA(Ser) -> AMP + Diphosphate + L-Seryl-tRNA(Ser) in the cytosol. Seryl-tRNA synthetase (EC 6.1.1.11), encoded by ABAYE_RS04335.
- Betaine aldehyde + H2O + Nicotinamide adenine dinucleotide -> Glycine betaine + 2 H+ + Nicotinamide adenine dinucleotide - reduced in the cytosol. Betaine-aldehyde dehydrogenase (EC 1.2.1.8), encoded by ABAYE_RS05790 or ABAYE_RS14295.
- Betaine aldehyde + Flavin adenine dinucleotide oxidized + H2O -> Flavin adenine dinucleotide reduced + Glycine betaine + 2 H+ in the cytosol. BEF, encoded by ABAYE_RS14300.
- Aminoacetone + O2 <-> Hydrogen peroxide + Methylglyoxal + Ammonia in the cytosol. CAOPT, encoded by tynA [ABAYE_RS08870].
- H+ + Methylglyoxal + Nicotinamide adenine dinucleotide phosphate - reduced -> Acetol cytosol + Nicotinamide adenine dinucleotide phosphate in the cytosol. Aldose reductase (methylglyoxal) (EC 1.1.1.-), encoded by ABAYE_RS00775 or ABAYE_RS01085 or ABAYE_RS02940 or ABAYE_RS07200 or ABAYE_RS12975 or ABAYE_RS13055 or ABAYE_RS13080 or ABAYE_RS13105 or ABAYE_RS14190 or ABAYE_RS15895 or ABAYE_RS16800.
- L-Serine + 5,6,7,8-Tetrahydrofolate <-> Glycine + H2O + 5,10-Methylenetetrahydrofolate in the cytosol. Glycine hydroxymethyltransferase, reversible (EC 2.1.2.1), encoded by ABAYE_RS12920 or ABAYE_RS13245.
- ATP + Glycine + TRNA(Gly) -> AMP + Glycyl-tRNA(Gly) + Diphosphate in the cytosol. Glycyl-tRNA synthetase (EC 6.1.1.14), encoded by ABAYE_RS02355 and ABAYE_RS02360.
- Dihydrolipoyl carrier protein LarG + Nicotinamide adenine dinucleotide -> H+ + Lipoyl carrier protein LarG + Nicotinamide adenine dinucleotide - reduced in the cytosol. Dihydrolipoamide dehydrogenase, encoded by ABAYE_RS03080 or ABAYE_RS04445 or ABAYE_RS09970.

Genes: ABAYE_RS13010, ABAYE_RS16640, ABAYE_RS01740, ABAYE_RS17570, ABAYE_RS02190, ABAYE_RS15805, ABAYE_RS04335, ABAYE_RS05585, ABAYE_RS02355, ABAYE_RS02360, ABAYE_RS05790, ABAYE_RS14295, ABAYE_RS14300, tynA, ABAYE_RS12920, ABAYE_RS13245, ABAYE_RS04905, ABAYE_RS03080, ABAYE_RS04445, ABAYE_RS09970, ABAYE_RS00775, ABAYE_RS01085, ABAYE_RS02940, ABAYE_RS07200, ABAYE_RS12975, ABAYE_RS13055, ABAYE_RS13080, ABAYE_RS13105, ABAYE_RS14190, ABAYE_RS15895, ABAYE_RS16800